Automatic matches of the figure's words to Homo sapiens gene names (unchecked): NGF, BDNF, GDNF, FYN, CDK5, GFRA1, EGR1
Automatic matches of the figure's words to Mus musculus gene names (unchecked): Ngf, Bdnf, Gdnf, Fyn, Cdk5, Gfra1

Caption: Following nerve injury, cytokines including Transforming growth factor beta (TGF- β), tumor necrosis factor alpha (TNF-α), interferon gamma (IFN-γ), Interleukin 6 (IL-6) and bradykinin are released. All of these activate the mitogen-activated protein kinase (MAPK) signaling pathway by activating extracellular-signal-regulated kinase 1/2 (ERK 1/2). Neurotrophins including nerve growth factor (NGF), brain-derived neurotrophic factor (BDNF) and glial cell derived neurotrophic factor (GDNF) are also released. Of these, NGF and GDNF have been found to also activate the MAPK signaling pathway via activation of ERK. ERK subsequently activates early growth response 1 (Egr-1) which promotes the expression of p35. This allows for increased association with Cdk5 and activation. GDNF also, by interaction with GDNF family receptor alpha-1 (GFRα1), activates phosphoinositide 3-kinase (PI3K) pathway which also activates p35 into increased association with Cdk5. BDNF, another neurotrophin released, can activate Cdk5 via tyrosine receptor kinase B’s (TrkB) phosphorylation of Cdk5. This phosphorylation increases Cdk5 activity and can be catalyzed by Fyn, a tyrosine kinase. Alternately, BDNF activates Cdk5 by activating protein kinase C δ’s (PKCδ) promotion of p35 expression. Following excitatory glutamate signaling, N-methyl-D-aspartate receptor (NMDAR) and kainite receptors are stimulated to permit a calcium influx. Long-term signaling and high calcium influx will promote the association of calcium/calmodulin-dependent protein kinase II α (CAMKIIα), p35, calpain and GluN2B subunit. This will induce calpain cleavage of p35 to p25 resulting in hyperactive Cdk5. Short-term signaling will transiently activate Cdk5 via calmodulin activation, thus phosphorylating p35 and destining it for degradation by the ubiquitin protease rendering Cdk5 inactive. G-tubulin binding to Cdk5 prevents Cdk5 association with p39 and p35 and promotes its inactive state. Finally, α- actinin-1 and CAMKIIα are known to interact with both p35 and p39. These complexes can then interact with Cdk5/p35 and Cdk5/p39 complexes and are suspected to affect Cdk5 activity.
Paper: The role of cyclin dependent kinase 5 (Cdk5) in neuropathic pain. Kimberly Gomez, et al. Pain. ;161(12):2674-2689. PMC7669638, F2
Pathway figure: Molecular Regulation of Cdk5 activity
